Pathway figure: TGFB signaling via TAK1 pathway: Role in kidney fibrosis
Paper: TGF-β signaling via TAK1 pathway: Role in kidney fibrosis. Mary E. Choi, et al. Semin Nephrol. ;32(3):244-252. PMC3407377, F2
Candidate Homo sapiens genes, from OCR of the figure and alias matching: TAB2, TRAF6, TAB1, ATF2

Caption: Under unstimulated condition, TAK1 associates with TβRI through complex formation with TAB2 and TRAF6. Upon TGF-β1 stimulation and formation of TβRI-TβRII hetero-tetrameric complexes, autopolyubiqitination of TRAF6 leads to polyubiquitination (Ub) of TAK1, triggering release of TAK1 from the receptor complexes. TAK1 interacts with TAB1, which in turn induces autophosphorylation of TAK1. The activated TAK1 transmits TGF-β1 signal to downstream signaling pathways such as the MKK3-p38 or MKK4-JNK cascade, or is rapidly deactivated by phosphatase PP2A. TGF-β1-induced TAK1 activation occurs independent of TβRI kinase activity.
